N-alpha-(2-carboxyl)benzoyl-N5-(2-chloro-1-iminoethyl)ornithine amide
Homo sapiens, Comparative Toxicogenomics Database, MeSH C568520

N-alpha-(2-carboxyl)benzoyl-N5-(2-chloro-1-iminoethyl)ornithine amide results in increased expression of protein:
- PADI4 (PMID 21882827)

Effects on cell and tissue processes:
- N-alpha-(2-carboxyl)benzoyl-N5-(2-chloro-1-iminoethyl)ornithine amide promotes the reaction [Doxorubicin results in increased cell death], in HL-60 Cells (PMID 21882827)
- N-alpha-(2-carboxyl)benzoyl-N5-(2-chloro-1-iminoethyl)ornithine amide promotes the reaction [Doxorubicin results in decreased cell population proliferation], in HL-60 Cells (PMID 21882827)
